dTDP-3-dehydro-6-deoxy-alpha-D-galactopyranose (cpd21199) in ModelSEED biochemistry

formula C16H22N2O15P2, charge -2, mass 546.0; SMILES Cc1cn([C@H]2C[C@H](O)[C@@H](COP(=O)([O-])OP(=O)([O-])O[C@H]3O[C@H](C)[C@H](O)C(=O)[C@H]3O)O2)c(=O)[nH]c1=O; InChIKey GTUIYEAZCHHLMA-FFPQXXRNSA-L

Synonyms: TDP-3-keto-6-deoxy--alphaD-galactose; TDP-3-oxo-6-deoxy--alphaD-galactose; dTDP-3-dehydro-6-deoxy-alpha-D-galactose; dTDP-3-oxo-6-deoxy--alphaD-galactose; dTDP-6-deoxy-D-xylo-hex-3-ulose; dTDP-6-deoxy-D-xylo-hexos-3-ulose; dTDP-6-deoxy-alpha-D-xylohex-3-ulose; thymidine 5'-{3-[6-deoxy-alpha-D-xylo-hexopyranosyl] diphosphate}

KEGG C19960; MetaCyc CPD-13845; ChEBI 63303

Formed in:
- 2-Oxoglutarate + dTDP-3-amino-3,6-dideoxy-alpha-D-galactopyranose <=> L-Glutamate + dTDP-3-dehydro-6-deoxy-alpha-D-galactopyranose (rxn16665, EC 2.6.1.90)
- dTDP-4-oxo-6-deoxy-D-glucose <=> dTDP-3-dehydro-6-deoxy-alpha-D-galactopyranose (rxn16742, EC 5.3.2.3)